Organism: Verminephrobacter eiseniae (strain EF01-2)

Sub-pathway: 5-aminolevulinate from L-glutamyl-tRNA(Glu)
Step 1 of 2: Glutamyl-tRNA reductase, gene hemA (Veis_1553), UniProt A1WI55, EC 1.2.1.70
  (S)-4-amino-5-oxopentanoate + tRNA(Glu) + NADP(+) = L-glutamyl-tRNA(Glu) + NADPH + H(+) [RHEA:12344]
  Function: Catalyzes the NADPH-dependent reduction of glutamyl-tRNA(Glu) to glutamate 1-semialdehyde (GSA).
  Evidence for the pathway: by sequence model
Step 2 of 2: Glutamate-1-semialdehyde 2,1-aminomutase, gene hemL (Veis_3024), UniProt A1WMA0, EC 5.4.3.8
  (S)-4-amino-5-oxopentanoate = 5-aminolevulinate [RHEA:14265]
  Cofactors: pyridoxal 5'-phosphate
  Location: Cytoplasm
  Evidence for the pathway: by sequence model

Sub-pathway: coproporphyrinogen-III from 5-aminolevulinate
Step 4 of 4: Uroporphyrinogen decarboxylase, gene hemE (Veis_0010), UniProt A1WDU6, EC 4.1.1.37
  uroporphyrinogen III + 4 H(+) = coproporphyrinogen III + 4 CO2 [RHEA:19865]
  Location: Cytoplasm
  Function: Catalyzes the decarboxylation of four acetate groups of uroporphyrinogen-III to yield coproporphyrinogen-III.
  Evidence for the pathway: by sequence model

Pathway: protoporphyrin-IX biosynthesis (porphyrin-containing compound metabolism) in Verminephrobacter eiseniae (strain EF01-2).
